Regulator: DOK4
Type: protein
Organism: Homo sapiens
Identifier: Q8TEW6
Protein name: Docking protein 4

Targets:
- DOK4 up-regulates CRK by binding. PMID 12730241
- DOK4 up-regulates FYN by binding. PMID 12730241
- DOK4 up-regulates SRC by binding. PMID 12730241